UQCRC1: pathway-derived functional interactions
Reactome functional interaction network. Organism: Homo sapiens.

- UQCRC1 acts on [catalysis] CYCS.
- UQCRC1 is acted on by [activation] BCS1L, LETM1, TTC19.
- UQCRC1 is acted on by [catalysis, same complex, shared input] MT-CYB, UQCRB, UQCRQ.
- UQCRC1 is acted on by [catalysis, shared input] UQCC3.
- UQCRC1 is functionally linked, without direction, to [same complex, shared input] CYC1, UQCR10, UQCR11, UQCRC2, UQCRFS1, UQCRH.